Organism: Homo sapiens

Ligands in cell-cell communication lists:
1. PSAP (Prosaposin): listed by Baccin 2019 (via LIANA), CellChatDB (via LIANA), CellChatDB v2, CellPhoneDB (via LIANA), CellPhoneDB v5, CellTalkDB, Cellinker (via LIANA), ConnectomeDB2025, EMBRACE (via LIANA), Guide to Pharmacology (via LIANA), ICELLNET v2, LIANA consensus, LRdb, NicheNet v1, NicheNet v2, OmniPath ligrecextra, Ramilowski 2015, connectomeDB2020, iTALK; PSAP signalling; secreted signaling; Signaling by Prosaposin; ligand-receptor; secreted ligand; literature supported; stimulation; PMID 23690594
2. (-)-Morphine: listed by MetaLinksDB; metabolite binding; score 382
3. 2-Arachidonyl Glycerol ether: listed by MetaLinksDB; metabolite binding; score 205
4. Acetaldehyde: listed by MetaLinksDB; metabolite binding; score 322
5. Adenosine: listed by MetaLinksDB; metabolite binding; score 237
6. Alfentanil: listed by MetaLinksDB; metabolite binding; score 273
7. Amitriptyline: listed by MetaLinksDB; metabolite binding; score 286
8. Amoxapine: listed by MetaLinksDB; metabolite binding; score 214
9. Amphetamine: listed by MetaLinksDB; metabolite binding; score 275
10. Anandamide: listed by MetaLinksDB; metabolite binding; score 211
11. Carvedilol: listed by MetaLinksDB; metabolite binding; score 274
12. Chlorpromazine: listed by MetaLinksDB; metabolite binding; score 267
13. Ciprofloxacin: listed by MetaLinksDB; metabolite binding; score 282
14. Clenbuterol: listed by MetaLinksDB; metabolite binding; score 276
15. Cyclohexylamine: listed by MetaLinksDB; metabolite binding; score 307
16. D-Mannose: listed by MetaLinksDB; metabolite binding; score 322
17. Desipramine: listed by MetaLinksDB; metabolite binding; score 280
18. Dopamine: listed by MetaLinksDB; metabolite binding; score 274
19. Glycine: listed by MetaLinksDB; metabolite binding; score 283
20. Histamine: listed by MetaLinksDB; metabolite binding; score 374; metabolite activation
21. Norepinephrine: listed by MetaLinksDB; metabolite binding; score 330
22. Nortriptyline: listed by MetaLinksDB; metabolite binding; score 286
23. Oxymetazoline: listed by MetaLinksDB; metabolite binding; score 270
24. PA(16:0/16:0): listed by MetaLinksDB; metabolite binding; score 322
25. PE(16:0/16:0): listed by MetaLinksDB; metabolite binding; score 322
26. Palmitic acid: listed by MetaLinksDB; metabolite binding; score 467; metabolite activation
27. Polyoxyethylene 40 monostearate: listed by MetaLinksDB; metabolite binding; score 287
28. Prazosin: listed by MetaLinksDB; metabolite binding; score 366
29. Prostaglandin E1: listed by MetaLinksDB; metabolite binding; score 271
30. Prostaglandin E2: listed by MetaLinksDB; metabolite binding; score 309
31. Retinal: listed by MetaLinksDB; metabolite binding; score 322
32. Serotonin: listed by MetaLinksDB; metabolite binding; score 310
33. Tamsulosin: listed by MetaLinksDB; metabolite binding; score 325
34. Thioproperazine: listed by MetaLinksDB; metabolite binding; score 275
35. Thymidine: listed by MetaLinksDB; metabolite binding; score 205
36. Trazodone: listed by MetaLinksDB; metabolite binding; score 209
37. Trehalose: listed by MetaLinksDB; metabolite binding; score 322
38. Valsartan: listed by MetaLinksDB; metabolite binding; score 417; metabolite activation
39. beta-Ionone: listed by MetaLinksDB; metabolite binding; score 322

Receptor: GPR37L1
Protein name: G protein-coupled receptor 37-like 1